Cockayne Syndrome, Type II
Organism: Homo sapiens
Source: DisGeNet, disease

Members (3):
ERCC1, ERCC6, ERCC8